Organism: Caulobacterales
Source: RegPrecise 3
Regulator type: Transcription factor
Regulation mode: activator (repressor)
Genomes: Caulobacter crescentus CB15 (15 genes); Caulobacter sp. K31 (15 genes); Phenylobacterium zucineum HLK1 (9 genes); Caulobacter segnis ATCC 21756 (8 genes)
Most common sites: TGCTAAAATCTTGAGCG, CGCTCATTTGCTGAGCA, CGCCTAGTTTTTAATCA, CGCTCAACTTTTGGGCG, TGATTACAAAATGAGCA, TGCTCATGCATCGTGCA

Regulated gene orthologs, most conserved first:
- glnK (nitrogen regulatory protein P-II): 4 of 4 genomes (CC1339, Caul_2171, PHZ_c1361, Cseg_1636)
- nifR3 (Nitrogen assimilation transcriptional regulator NtrX, Fis family): 4 of 4 genomes (CC1739, Caul_2604, PHZ_c1732, Cseg_1980)
- ntrB (Nitrogen regulation protein NR(II) (EC 2.7.3.-)): 4 of 4 genomes (CC1740, Caul_2605, PHZ_c1731, Cseg_1981)
- ntrC (Nitrogen regulation protein NR(I), Fis family): 4 of 4 genomes (CC1741, Caul_2606, PHZ_c1730, Cseg_1982)
- ntrY (Nitrogen regulation protein NtrY, sensor kinase (EC 2.7.3.-)): 4 of 4 genomes (CC1742, Caul_2607, PHZ_c1729, Cseg_1983)
- ntrX (Nitrogen assimilation transcriptional regulator NtrX, Fis family): 4 of 4 genomes (CC1743, Caul_2608, PHZ_c1728, Cseg_1984)
- dat (D-alanine aminotransferase (EC 2.6.1.21)): 4 of 4 genomes (CC1744, Caul_2609, PHZ_c1727, Cseg_1985)
- glnB (Nitrogen regulatory protein P-II): 3 of 4 genomes (CC1968, Caul_2852, PHZ_c1573)
- glnA (Glutamine synthetase type I (EC 6.3.1.2)): 3 of 4 genomes (CC1969, Caul_2853, PHZ_c1572)
- amtB (Ammonium transporter): 3 of 4 genomes (CC1338, Caul_2170, Cseg_1635)
- narK (Nitrate/nitrite antiporter): 2 of 4 genomes (CC0614, Caul_2957)
- nasD (Nitrite reductase, large subunit (EC 1.7.1.4)): 2 of 4 genomes (CC0615, Caul_2956)
- nasE (Nitrite reductase, large subunit (EC 1.7.1.4) Nitrite reductase, small subunit (EC 1.7.1.4)): 2 of 4 genomes (CC0616, Caul_2955)
- nasA (Assimilatory nitrate reductase, large subunit (EC:1.7.99.4)): 2 of 4 genomes (CC0617, Caul_2954)
- cysG (Uroporphyrinogen-III methyltransferase (EC 2.1.1.107)): 2 of 4 genomes (CC0618, Caul_2953)

Regulog: NtrC - Caulobacterales
Biological process: Nitrogen assimilation
Effector: Phosphorylated NtrB, signal histidine kinase
Regulator family: Fis
